MNXR110752: R07042

Reaction: H(+) (MNXM1) + (15S)-hydroperoxy-(5Z,8Z,11Z,13E)-eicosatetraenoate (MNXM730447) = 15H-11,12-EETA (MNXM6646)
Mass and charge balanced.
Compounds:
- H(+) (MNXM1; mnx:PROTON), H, charge 1, SMILES [H+]
- (15S)-hydroperoxy-(5Z,8Z,11Z,13E)-eicosatetraenoate (MNXM730447; chebi:57446), C20H31O4, charge -1, SMILES CCCCC[C@@H](/C=C/C=C\C/C=C\C/C=C\CCCC(=O)[O-])OO
- 15H-11,12-EETA (MNXM6646; chebi:34160), C20H32O4, charge 0, SMILES CCCCC[C@H](O)/C=C/C1OC1C/C=C\C/C=C\CCCC(=O)O
EC numbers: 1.14.14.1 (unspecific monooxygenase)

The same reaction in each source database:
- KEGG R07042: 15(S)-HPETE <=> 15H-11,12-EETA
- ModelSEED rxn04848 (R07042): 15(S)-HPETE = 15H-11,12-EETA
- VMH HMR_0991: 15(S)-HPETE(1-) => 11,12-Epoxy-15S-Hydroxy-5Z,8Z,13E-Eicosatrienoic Acid
